NEO1 (Homo sapiens): relations recorded in Comparative Toxicogenomics Database
Gene-to-gene relations here were derived automatically, often by joining two papers through a shared chemical. They need not mean that one gene acts on the other.

NEO1 has its expression controlled by NOG [PMID 27188386].
NEO1 has its state changed by ABCB1 [PMID 25728017, 28903495]; ALAD [PMID 16341691, 19515364, 20510440, 28903495, 30025905, 30081045]; ALDH2 [PMID 28212632, 28903495]; BACH1 [PMID 28903495, 36096218]; GCLM [PMID 25728017, 28903495]; GSTT1 [PMID 25728017, 28903495]; HECTD4 [PMID 28212632, 28903495]; MT2A [PMID 22005883, 28903495]; MYL2 [PMID 28212632, 28903495]; SLC11A2 [PMID 25483413, 28903495]; SLC4A7 [PMID 17687451, 28903495]; STIM1 [PMID 24953315, 28903495]; TRPC1 [PMID 24953315, 28903495]; VDR [PMID 19515364, 20692022, 23433214, 28903495].
NEO1 is affected by 17beta-estradiol [PMID 20660070]; 17beta-hydroxy-5alpha-androstan-3-one [PMID 29581250]; 4,4'-sulfonyldiphenol [PMID 31601247]; 4-hydroxynon-2-enal [PMID 12419474]; Arsenic Trioxide [PMID 27829220]; Dasatinib [PMID 20579391]; FR900359 [PMID 37730182]; N(alpha)-methyl-L-tryptophan [PMID 31054353]; Resveratrol [PMID 26667767]; all-trans-retinoic acid [PMID 33167477]; aristolochic acid A [PMID 33212167]; atrazine [PMID 22378314]; benzo[a]pyrene [PMID 19770486, 21632981, 27901495]; bisphenol A [PMID 29275510, 31601247]; cyclosporin A [PMID 25562108]; dorsomorphin [PMID 27188386]; ethanol [PMID 28986285, 30319688]; folic acid [PMID 21867686]; hydrogen peroxide [PMID 20044591]; ivermectin [PMID 32959892]; lead(0) [PMID 28903495]; lipopolysaccharide [PMID 26667767]; menadione [PMID 20044591]; methyl methanesulfonate [PMID 23649840]; methylarsonous acid [PMID 23487506].
NEO1 is affected by nickel atom [PMID 25583101]; paracetamol [PMID 22230336]; progesterone [PMID 20660070]; sodium arsenite [PMID 34032870]; sunitinib [PMID 31533062]; temozolomide [PMID 31758290]; trichostatin A [PMID 24935251]; urethane [PMID 28818685]; valproic acid [PMID 25979313, 26272509, 27188386, 29154799, 37505509].